Pathway figure: Metabolic scheme of ectoine, glutamate and proline synthesis and catabolism inferred from the Nitrosopumilus genomes
Paper: Comparative genomics reveals adaptations of a halotolerant thaumarchaeon in the interfaces of brine pools in the Red Sea. David Kamanda Ngugi, et al. ISME J. 2015 Feb;9(2):396-411. PMC4303633, F5
Possible Homo sapiens genes, matched automatically to the figure's text: PC, CS, ECT, ECD, PRODH

Caption: Metabolic scheme of ectoine, glutamate and proline synthesis and catabolism inferred from the Nitrosopumilus genomes. Enzymes for each pathway are represented as oval shapes and color-coded according to their occurrence in all species (white font), or only in RSA3 and AR2 (yellow font). Gray dashed arrows highlight pathways that are absent in all Nitrosopumilus species. AAT, aspartate aminotransferase; ADH, aspartate dehydrogenase; AOAT, acetylornithine aminotransferase; AsK, aspartate kinase; AsADH, aspartyl-semialdehyde dehydrogenase; GDH, glutamate dehydrogenase; GS, glutamine synthetase; γ-GK, acetylyglutamate kinase; γ-GPR, N-acetyl-γ-glutamyl phosphate reductase; EctA, L-2,4-diaminobutyrate acetyltransferase; EctB, L-2,4-diaminobutyrate transaminase; EctC, ectoine synthase; EctD, ectoine hydrolase; DoeA, ectoine hydrolase; DoeB, Nα-acetly-L-2,4-diaminobutyrate deacetylase; P5CDH, 1-pyrroline-5-carboxylate dehydrogenase; PRODH, proline dehydrogenase. Other enzymes shown are for pyruvate (de)carboxylation, the Tri-carboxylic acid (TCA) cycle and 3-hydroxypropionate/4-hydroxybutyrate (3-HP/4-HB) cycle including: An/tase, aconitase; CS, citrate synthase; F/arase, Fumarase; IDH, isocitrate dehydrogenase; MDH, malate dehydrogenase; PPK, phosphoenolpyruvate (PEP) kinase; PCK, PEP carboxykinase; PC, pyruvate carboxylase; PDH, pyruvate dehydrogenase; SCS, succinyl-CoA synthetase; SDH, succinate dehydrogenase.
